Organism: Homo sapiens

Regulation collected from pathway and interaction resources:
Binding partners, no direction known: MAPK10 [SPIKE; PMID 20936779]

Intercellular roles and location: intracellular

Target: KIF26A
Identifier: Q9ULI4
Protein name: Kinesin-like protein KIF26A